Data on one enzyme class from the literature (BRENDA) (part 3 of 13)
Reaction: release of N-terminal amino acids, preferentially methionine, from peptides and arylamides
Inhibitors (-) in Homo sapiens: 2-(2-(((3R,4S,5S,6R)-5-methoxy-4-((2R,3R)-2-methyl-3-(3-methylbut-2-enyl)oxiran-2-yl)-1-oxaspiro[2.5]octan-6-yloxy)-carbonylamino)ethyl)-1,1-dimethylpyrrolidinium iodide [Arico-Muendel 2009]; 3-(((3R,4S,5S,6R)-5-methoxy-4-((2R,3R)-2-methyl-3-(3-methylbut-2-enyl)oxiran-2-yl)-1-oxaspiro[2.5]octan-6-yloxy)carbonylamino)-N,N,N-trimethylpropan-1-aminium iodide [Arico-Muendel 2009]; 3-((R)-2-(((3R,4S,5S,6R)-5-methoxy-4-((2R,3R)-2-methyl-3-(3-methylbut-2-enyl)oxiran-2-yl)-1-oxaspiro[2.5]octan-6-yloxy)-carbonylamino)-3-methylbutanamido)benzoic acid [Arico-Muendel 2009]; 4-((((3R,4S,5S,6R)-5-methoxy-4-((2R,3R)-2-methyl-3-(3-methylbut-2-enyl)oxiran-2-yl)-1-oxaspiro[2.5]octan-6-yloxy)carbonylamino)methyl)benzoic acid [Arico-Muendel 2009]; fumagillol (i.e. (3R,4S,5S,6R)-5-methoxy-4-((2R,3R)-2-methyl-3-(3-methylbut-2-enyl)oxiran-2-yl)-1-oxaspiro[2.5]octan-6-ol) [Arico-Muendel 2009]; inhibitor synthesis, pharmacokinetics, and molecular modelling [Arico-Muendel 2009]; TNP-470 (AGM-1470) [Arico-Muendel 2009]; fumagillin (binding structure, specificity determinants lie in the S1 hydrophobic methionine binding subsite, overview) [Alvarado 2009]; TNP-470 (binding structure, specificity determinants lie in the S1 hydrophobic methionine binding subsite, overview) [Alvarado 2009]; 2-({3-[3,5-bis[4-nitrobenzylidene]-4-oxopiperidin-1-yl]-3-oxopropylsulfanyl) ethanesulfonic acid (inhibitor of MetAP2) [Selvakumar 2009]; fumagillin (inhibitor of MetAP2) [Selvakumar 2009]; TNP-470 (inhibitor of MetAP2 and anticancer drug) [Selvakumar 2009]; IV-43 [Xiao 2010]; 1-methyl-2-(1,3-thiazol-4-yl)-1H-benzimidazole [Altmeyer 2010]; 2-(1,3-thiazol-2-yl)-1H-imidazo[4,5-b]pyridine [Altmeyer 2010]; 2-(1,3-thiazol-4-yl)-1H-benzimidazol-5-amine [Altmeyer 2010]; 2-(1,3-thiazol-4-yl)-1H-imidazo[4,5-c]pyridine [Altmeyer 2010]; 2-(pyrazin-2-yl)-1H-benzimidazole [Altmeyer 2010]; 2-(pyridin-2-yl)-1H-benzimidazol-5-amine [Altmeyer 2010]; 2-(pyridin-2-yl)-1H-benzimidazole [Altmeyer 2010]; 2-(pyridin-2-yl)-1H-benzimidazole-5-carbonitrile [Altmeyer 2010]; 2-(pyridin-2-yl)-1H-imidazo[4,5-b]pyrazine [Altmeyer 2010]; 2-(pyridin-2-yl)-1H-imidazo[4,5-b]pyridine [Altmeyer 2010]; 2-(pyridin-2-yl)-1H-imidazo[4,5-c]pyridine [Altmeyer 2010]; 5,6-dimethyl-2-(1,3-thiazol-4-yl)-1H-benzimidazole [Altmeyer 2010]; 5,6-dimethyl-2-(pyridin-2-yl)-1H-benzimidazole [Altmeyer 2010]; 5-chloro-2-(1,3-thiazol-4-yl)-1H-benzimidazole [Altmeyer 2010]; 5-chloro-2-(pyridin-2-yl)-1H-benzimidazole [Altmeyer 2010]
Inhibitors (-) in Homo sapiens: 5-fluoro-2-(1,3-thiazol-4-yl)-1H-benzimidazole [Altmeyer 2010]; 5-fluoro-2-(pyridin-2-yl)-1H-benzimidazole [Altmeyer 2010]; 5-methyl-2-(1,3-thiazol-4-yl)-1H-benzimidazole [Altmeyer 2010]; 5-methyl-2-(pyridin-2-yl)-1H-benzimidazole [Altmeyer 2010]; 5-nitro-2-(1,3-thiazol-4-yl)-1H-benzimidazole [Altmeyer 2010]; 5-nitro-2-(pyridin-2-yl)-1H-benzimidazole [Altmeyer 2010]; 5-tert-butyl-2-(pyridin-2-yl)-1H-benzimidazole [Altmeyer 2010]; 8-(pyridin-2-yl)-7H-purine [Altmeyer 2010]; 8-hydroxy quinoline [Altmeyer 2010]; N-(1,3-thiazol-2-yl)pyridine-2-carboxamide [Altmeyer 2010]; N-(quinolin-8-yl)benzenesulfonamide [Altmeyer 2010]; phenyl[2-(1,3-thiazol-4-yl)-1H-benzimidazol-5-yl]methanone [Altmeyer 2010]; quinolin-8-yl benzenesulfonate [Altmeyer 2010]; quinolin-8-yl benzoate [Altmeyer 2010]; thiabendazole [Altmeyer 2010]; 3-(2,3-dihydro-1,4-benzodioxin-6-yl)-5-{[(2-nitrophenyl)methyl]sulfanyl}-4-phenyl-4H-1,2,4-triazole [Hou 2011]; 3-(2,3-dihydrobenzo[b][1,4]dioxin-6-yl)-5-(2-fluorobenzylthio)-4-phenyl-4H-1,2,4-triazole [Hou 2011]; 3-(2,3-dihydrobenzo[b][1,4]dioxin-6-yl)-5-(2-methylbenzylthio)-4-phenyl-4H-1,2,4-triazole [Hou 2011]; 3-(2,3-dihydrobenzo[b][1,4]dioxin-6-yl)-5-(2-nitrobenzylthio)-4-phenyl-4H-1,2,4-triazole [Hou 2011]; 3-(2,3-dihydrobenzo[b][1,4]dioxin-6-yl)-5-(3-methoxybenzylthio)-4-phenyl-4H-1,2,4-triazole [Hou 2011]; 3-(2,3-dihydrobenzo[b][1,4]dioxin-6-yl)-5-(4-fluorobenzylthio)-4-phenyl-4H-1,2,4-triazole [Hou 2011]; 3-(2,3-dihydrobenzo[b][1,4]dioxin-6-yl)-5-(4-nitrobenzylthio)-4-phenyl-4H-1,2,4-triazole [Hou 2011]; 3-(2,4-difluorobenzylthio)-5-(2,3-dihydrobenzo[b][1,4]dioxin-6-yl)-4-phenyl-4H-1,2,4-triazole [Hou 2011]; 3-(2,6-difluorobenzylthio)-5-(2,3-dihydrobenzo[b][1,4]dioxin-6-yl)-4-phenyl-4H-1,2,4-triazole [Hou 2011]; 3-(2-bromobenzylthio)-5-(2,3-dihydrobenzo[b][1,4]dioxin-6-yl)-4-phenyl-4H-1,2,4-triazole [Hou 2011]; 3-(2-chlorobenzylthio)-5-(2,3-dihydrobenzo[b][1,4]dioxin-6-yl)-4-phenyl-4H-1,2,4-triazole [Hou 2011]; 3-(3-bromobenzylthio)-5-(2,3-dihydrobenzo[b][1,4]dioxin-6-yl)-4-phenyl-4H-1,2,4-triazole [Hou 2011]; 3-(3-chlorobenzylthio)-5-(2,3-dihydrobenzo[b][1,4]dioxin-6-yl)-4-phenyl-4H-1,2,4-triazole [Hou 2011]; 3-(4-bromobenzylthio)-5-(2,3-dihydrobenzo[b][1,4]dioxin-6-yl)-4-phenyl-4H-1,2,4-triazole [Hou 2011]; 3-(4-chlorobenzylthio)-5-(2,3-dihydrobenzo[b][1,4]dioxin-6-yl)-4-phenyl-4H-1,2,4-triazole [Hou 2011]; 3-(benzylthio)-5-(2,3-dihydrobenzo[b][1,4]dioxin-6-yl)-4-phenyl-4H-1,2,4-triazole [Hou 2011]; 4-[4-(4-methoxyphenyl)piperazin-1-yl]-2-(pyridin-2-yl)quinazoline (EC50 value in presence of Co(II) is 0.0001 mM, superior inhibitory potency and selectivity for isoform MetAP1) [Zhang 2013]
Inhibitors (-) in Homo sapiens: 5-chloro-2-(5-chloropyridin-2-yl)-6-methyl-N-((R)-2-phenyl-2-(4-phenylbutylamino)ethyl)pyrimidin-4-amine (compound shows 500fold specificity for isoform AP1 over isoform AP2) [Zhang 2013]; 5-chloro-2-(5-chloropyridin-2-yl)-N-(2,4-diphenylbutyl)-6-methylpyrimidin-4-amine (compound shows 3175fold specificity for isoform AP1 over isoform AP2) [Zhang 2013]; identification of inhibitors for human methionine aminopeptidases MetAP1 and MetAP2. 5-chloro-6-methyl-2-pyridin-2-ylpyrimidine is the minimum element for the inhibition of MetAP1, 5'-chloro is the favored substituent on the pyridine ring for the enhanced potency against MetAP1, and long C4 side chains are the essentials for higher Met AP1-selectivity [Zhang 2013]; N-((R)-2-(5-chloro-2-(5-chloropyridin-2-yl)-6-methylpyrimidin-4-ylamino)-1-phenylethyl)-3-phenylpropanamide (compound shows 323fold specificity for isoform AP1 over isoform AP2) [Zhang 2013]; [amino(cyclohexyl)methyl]phosphonic acid (compound selectively inhibits the Streptococcus pneumoniae MetAP in low micromolar range but not the human enzyme. Residue F309 in the human enzyme and M205 in the Streptococcus pneumoniae MetAP at the analogous position render them with different susceptibilities against the inhibitor) [Arya 2015]
Ki in Homo sapiens: 0.0000016 mM for fumagillin (pH 7.5, 30°C) [Yang 2001]; 0.02 mM for L-Met (pH 7.5, 30°C) [Yang 2001]; 0.18 mM for L-Met-(RS)-sulfoxide (pH 7.5, 30°C) [Yang 2001]; 0.29 mM for 7-amino-4-methylcoumarin (pH 7.5, 30°C) [Yang 2001]; 0.162 mM for 5-[(2E)-hepta-2,6-dien-4-yn-1-ylidene]pyrimidine-2,4,6(1H,3H,5H)-trione [Haldar 2008]; 0.00000004 mM for 5-(benzylsulfanyl)-N-(2-methylphenyl)-4H-1,2,4-triazol-3-amine (apparent value) [Marino 2007]; 0.00000004 mM for N-[5-(benzylsulfanyl)-4H-1,2,4-triazol-3-yl]pyridin-3-amine (apparent value) [Marino 2007]; 0.00000005 mM for 5-(benzylsulfanyl)-N-(4-methoxyphenyl)-4H-1,2,4-triazol-3-amine (apparent value) [Marino 2007]; 0.00000007 mM for 5-(benzylsulfanyl)-N-(4-methylphenyl)-4H-1,2,4-triazol-3-amine (apparent value) [Marino 2007]; 0.00000013 mM for 5-[[2-(2-fluorophenyl)ethyl]sulfanyl]-N-(4-methoxyphenyl)-4H-1,2,4-triazol-3-amine (apparent value) [Marino 2007]; 0.00000015 mM for 5-[(3-methylbut-2-en-1-yl)sulfanyl]-N-(2-methylphenyl)-4H-1,2,4-triazol-3-amine (apparent value) [Marino 2007]; 0.00000016 mM for N-(4-methoxyphenyl)-5-[(3-methylbut-2-en-1-yl)sulfanyl]-4H-1,2,4-triazol-3-amine (apparent value) [Marino 2007]; 0.00000023 mM for 5-[[2-(2-fluorophenyl)ethyl]sulfanyl]-N-(2-methylphenyl)-4H-1,2,4-triazol-3-amine (apparent value) [Marino 2007]; 0.0000003 mM for N-[5-[(2-fluorobenzyl)sulfanyl]-4H-1,2,4-triazol-3-yl]pyridin-3-amine (apparent value) [Marino 2007]; 0.00000041 mM for methyl 4-[(5-[[2-(2-fluorophenyl)ethyl]sulfanyl]-4H-1,2,4-triazol-3-yl)amino]benzoate (apparent value) [Marino 2007]; 0.00000043 mM for 5-(benzylsulfanyl)-N-(4-chlorophenyl)-4H-1,2,4-triazol-3-amine (apparent value) [Marino 2007]; 0.0000005 mM for methyl 4-([5-[(3-methylbut-2-en-1-yl)sulfanyl]-4H-1,2,4-triazol-3-yl]amino)benzoate (apparent value) [Marino 2007]; 0.0000005 mM for N-[5-[(3,4-difluorobenzyl)sulfanyl]-4H-1,2,4-triazol-3-yl]pyridin-3-amine (apparent value) [Marino 2007]; 0.0000005 mM for 3-anilino-5-benzylthio-1,2,4-triazole (in 50 mM HEPES (pH 7.5), with 100 mM NaCl) [Marino 2007]; 0.00000052 mM for N-(4-chlorophenyl)-5-[(3-methylbut-2-en-1-yl)sulfanyl]-4H-1,2,4-triazol-3-amine (apparent value) [Marino 2007]; 0.00000061 mM for N-(4-chlorophenyl)-5-[[2-(2-fluorophenyl)ethyl]sulfanyl]-4H-1,2,4-triazol-3-amine (apparent value) [Marino 2007]; 0.00000065 mM for 5-[[2-(2-fluorophenyl)ethyl]sulfanyl]-N-(4-methylphenyl)-4H-1,2,4-triazol-3-amine (apparent value) [Marino 2007]; 0.0000007 mM for methyl 4-[[5-(benzylsulfanyl)-4H-1,2,4-triazol-3-yl]amino]benzoate (apparent value) [Marino 2007]
Ki in Homo sapiens: 0.00000075 mM for N-phenyl-5-[(thiophen-2-ylmethyl)sulfanyl]-4H-1,2,4-triazol-3-amine (apparent value) [Marino 2007]; 0.0000008 mM for methyl 4-[(5-[[(5-methylisoxazol-3-yl)methyl]sulfanyl]-4H-1,2,4-triazol-3-yl)amino]benzoate (apparent value) [Marino 2007]; 0.0000009 mM for methyl 4-([5-[(pyridin-2-ylmethyl)sulfanyl]-4H-1,2,4-triazol-3-yl]amino)benzoate (apparent value) [Marino 2007]; 0.0000009 mM for methyl 4-([5-[(pyridin-4-ylmethyl)sulfanyl]-4H-1,2,4-triazol-3-yl]amino)benzoate (apparent value) [Marino 2007]; 0.0000009 mM for N-(3,4-dimethoxyphenyl)-5-[(3-methylbut-2-en-1-yl)sulfanyl]-4H-1,2,4-triazol-3-amine (apparent value) [Marino 2007]; 0.000001 mM for 3-(anilino)-5-(3-methyl-2-butenylthio)-1,2,4-triazole (in 50 mM HEPES (pH 7.5), with 100 mM NaCl) [Marino 2007]; 0.0000012 mM for 5-[[(2-methyl-2,5-dihydro-1,3-thiazol-4-yl)methyl]sulfanyl]-N-(4-methylphenyl)-4H-1,2,4-triazol-3-amine (apparent value) [Marino 2007]; 0.0000013 mM for methyl 4-[(5-[[2-(3,4-difluorophenyl)ethyl]sulfanyl]-4H-1,2,4-triazol-3-yl)amino]benzoate (apparent value) [Marino 2007]; 0.0000013 mM for N-(3,4-dimethoxyphenyl)-5-[[2-(2-fluorophenyl)ethyl]sulfanyl]-4H-1,2,4-triazol-3-amine (apparent value) [Marino 2007]; 0.0000015 mM for N-(5-[[(5-methylisoxazol-3-yl)methyl]sulfanyl]-4H-1,2,4-triazol-3-yl)pyridin-3-amine (apparent value) [Marino 2007]; 0.0000015 mM for N-[4-(chloromethyl)phenyl]-5-[[2-(3,4-difluorophenyl)ethyl]sulfanyl]-4H-1,2,4-triazol-3-amine (apparent value) [Marino 2007]; 0.0000016 mM for N-(4-methoxyphenyl)-5-[[(5-methylisoxazol-3-yl)methyl]sulfanyl]-4H-1,2,4-triazol-3-amine (apparent value) [Marino 2007]; 0.0000017 mM for 5-(benzylsulfanyl)-N-(3,4-dimethoxyphenyl)-4H-1,2,4-triazol-3-amine (apparent value) [Marino 2007]; 0.0000017 mM for N-[5-[(2-methylbenzyl)sulfanyl]-4H-1,2,4-triazol-3-yl]pyridin-3-amine (apparent value) [Marino 2007]; 0.0000018 mM for N-(4-chlorophenyl)-5-[[(5-methylisoxazol-3-yl)methyl]sulfany]-4H-1,2,4-triazol-3-amine (apparent value) [Marino 2007]; 0.0000021 mM for 5-[[2-(3,4-difluorophenyl)ethyl]sulfanyl]-N-(4-methoxyphenyl)-4H-1,2,4-triazol-3-amine (apparent value) [Marino 2007]; 0.0000024 mM for 5-[[2-(3,4-difluorophenyl)ethyl]sulfanyl]-N-(2-methylphenyl)-4H-1,2,4-triazol-3-amine (apparent value) [Marino 2007]; 0.0000025 mM for N-(4-chlorophenyl)-5-[(pyridin-4-ylmethyl)sulfanyl]-4H-1,2,4-triazol-3-amine (apparent value) [Marino 2007]; 0.0000025 mM for N-(2-methylphenyl)-5-[[2-(2-methylphenyl)ethyl]sulfanyl]-4H-1,2,4-triazol-3-amine (apparent value) [Marino 2007]
Ki in Homo sapiens: 0.0000027 mM for methyl 4-([5-[(cyclohexylmethyl)sulfanyl]-4H-1,2,4-triazol-3-yl]amino)benzoate (apparent value) [Marino 2007]; 0.000003 mM for N-[5-[(cyclohexylmethyl)sulfanyl]-4H-1,2,4-triazol-3-yl]pyridin-3-amine (apparent value) [Marino 2007]; 0.000003 mM for 3-[2-(isopropyl)-anilino]-5-(furan-2-ylmethylthio)-1,2,4-triazole (in 50 mM HEPES (pH 7.5), with 100 mM NaCl) [Marino 2007]; 0.0000031 mM for 5-[(cyclohexylmethyl)sulfanyl]-N-(4-methoxyphenyl)-4H-1,2,4-triazol-3-amine (apparent value) [Marino 2007]; 0.0000033 mM for 5-[(cyclohexylmethyl)sulfanyl]-N-(2-methylphenyl)-4H-1,2,4-triazol-3-amine (apparent value) [Marino 2007]; 0.0000033 mM for 5-[[2-(3,4-difluorophenyl)ethyl]sulfanyl]-N-(4-methylphenyl)-4H-1,2,4-triazol-3-amine (apparent value) [Marino 2007]; 0.0000035 mM for 5-[[(5-methylisoxazol-3-yl)methyl]sulfanyl]-N-(4-methylphenyl)-4H-1,2,4-triazol-3-amine (apparent value) [Marino 2007]; 0.0000036 mM for 5-[[(5-methylisoxazol-3-yl)methyl]sulfanyl]-N-(2-methylphenyl)-4H-1,2,4-triazol-3-amine (apparent value) [Marino 2007]; 0.0000037 mM for N-(2-methylphenyl)-5-[(pyridin-4-ylmethyl)sulfanyl]-4H-1,2,4-triazol-3-amine (apparent value) [Marino 2007]; 0.0000038 mM for methyl 4-[(5-[[(2-methyl-1,3-thiazolidin-4-yl)methyl]sulfanyl]-4H-1,2,4-triazol-3-yl)amino]benzoate (apparent value) [Marino 2007]; 0.0000038 mM for N-(2-methylphenyl)-5-[[(2-methyl-1,3-thiazolidin-4-yl)methyl]sulfanyl]-4H-1,2,4-triazol-3-amine (apparent value) [Marino 2007]; 0.000004 mM for 5-[[2-(3,4-difluorophenyl)ethyl]sulfanyl]-N-(3,4-dimethoxyphenyl)-4H-1,2,4-triazol-3-amine (apparent value) [Marino 2007]; 0.000004 mM for N-(4-chlorophenyl)-5-[(pyridin-2-ylmethyl)sulfanyl]-4H-1,2,4-triazol-3-amine (apparent value) [Marino 2007]; 0.0000048 mM for N-(4-chlorophenyl)-5-[[(2-methyl-1,3-thiazolidin-4-yl)methyl]sulfanyl]-4H-1,2,4-triazol-3-amine (apparent value) [Marino 2007]; 0.0000052 mM for N-(4-chlorophenyl)-5-[(cyclohexylmethyl)sulfanyl]-4H-1,2,4-triazol-3-amine (apparent value) [Marino 2007]; 0.0000052 mM for N-(4-methylphenyl)-5-[(thiophen-2-ylmethyl)sulfanyl]-4H-1,2,4-triazol-3-amine (apparent value) [Marino 2007]; 0.0000057 mM for N-(4-methylphenyl)-5-[(pyridin-4-ylmethyl)sulfanyl]-4H-1,2,4-triazol-3-amine (apparent value) [Marino 2007]; 0.0000057 mM for N-[5-[(pyridin-2-ylmethyl)sulfanyl]-4H-1,2,4-triazol-3-yl]pyridin-3-amine (apparent value) [Marino 2007]; 0.0000061 mM for N-(4-methoxyphenyl)-5-[(pyridin-4-ylmethyl)sulfanyl]-4H-1,2,4-triazol-3-amine (apparent value) [Marino 2007]
Ki in Homo sapiens: 0.0000065 mM for N-(4-methylphenyl)-5-[[2-(2-methylphenyl)ethyl]sulfanyl]-4H-1,2,4-triazol-3-amine (apparent value) [Marino 2007]; 0.000007 mM for N-(3,4-dimethoxyphenyl)-5-[[(5-methylisoxazol-3-yl)methyl]sulfanyl]-4H-1,2,4-triazol-3-amine (apparent value) [Marino 2007]; 0.0000078 mM for 5-[[(5-methylisoxazol-3-yl)methyl]sulfanyl]-N-(4-methylphenyl)-4H-1,2,4-triazol-3-amine (apparent value) [Marino 2007]; 0.0000078 mM for N-(4-methylphenyl)-5-[(pyridin-2-ylmethyl)sulfanyl]-4H-1,2,4-triazol-3-amine (apparent value) [Marino 2007]; 0.0000078 mM for N-(4-methylphenyl)-5-[[(2-methyl-1,3-thiazolidin-4-yl)methyl]sulfanyl]-4H-1,2,4-triazol-3-amine (apparent value) [Marino 2007]; 0.0000083 mM for 5-[(cyclohexylmethyl)sulfanyl]-N-(3,4-dimethoxyphenyl)-4H-1,2,4-triazol-3-amine (apparent value) [Marino 2007]; 0.0000091 mM for N-(5-[[(2-methyl-1,3-thiazolidin-4-yl)methyl]sulfanyl]-4H-1,2,4-triazol-3-yl)pyridin-3-amine (apparent value) [Marino 2007]; 0.0000096 mM for N-(3,4-dimethoxyphenyl)-5-[(pyridin-4-ylmethyl)sulfanyl]-4H-1,2,4-triazol-3-amine (apparent value) [Marino 2007]; 0.00001 mM for methyl 4-[(5-[[2-(2-methoxyphenyl)ethyl]sulfanyl]-4H-1,2,4-triazol-3-yl)amino]benzoate (apparent value) [Marino 2007]; 0.000015 mM for 3-(N-methyl-anilino)-5-benzylthio-1,2,4-triazole (in 50 mM HEPES (pH 7.5), with 100 mM NaCl) [Marino 2007]; 0.000018 mM for N-(3,4-dimethoxyphenyl)-5-[[2-(2-methylphenyl)ethyl]sulfanyl]-4H-1,2,4-triazol-3-amine (apparent value) [Marino 2007]; 0.000018 mM for N-(4-methoxyphenyl)-5-[(pyridin-2-ylmethyl)sulfanyl]-4H-1,2,4-triazol-3-amine (apparent value) [Marino 2007]; 0.000021 mM for N-(3,4-dimethoxyphenyl)-5-[[(2-methyl-1,3-thiazolidin-4-yl)methyl]sulfanyl]-4H-1,2,4-triazol-3-amine (apparent value) [Marino 2007]; 0.000023 mM for N-(4-chlorophenyl)-5-[[2-(2-methylphenyl)ethyl]sulfanyl]-4H-1,2,4-triazol-3-amine (apparent value) [Marino 2007]; 0.000024 mM for N-(3,4-dimethoxyphenyl)-5-[(pyridin-2-ylmethyl)sulfanyl]-4H-1,2,4-triazol-3-amine (apparent value) [Marino 2007]; 0.000024 mM for 3-[2-(isopropyl)-anilino]-5-(furan-3-ylmethylthio)-1,2,4-triazole (in 50 mM HEPES (pH 7.5), with 100 mM NaCl) [Marino 2007]; 0.000034 mM for N-(4-methoxyphenyl)-5-[[2-(2-methoxyphenyl)ethyl]sulfanyl]-4H-1,2,4-triazol-3-amine (apparent value) [Marino 2007]; 0.000061 mM for 5-[[2-(2-methoxyphenyl)ethyl]sulfanyl]-N-(2-methylphenyl)-4H-1,2,4-triazol-3-amine (apparent value) [Marino 2007]; 0.000066 mM for 3-anilino-5-(3-methyl-butylthio)-methylthio-1,2,4-triazole (in 50 mM HEPES (pH 7.5), with 100 mM NaCl) [Marino 2007]
Ki in Homo sapiens: 0.0001 mM for 5-[(cyclohexylmethyl)sulfanyl]-N-(4-methylphenyl)-4H-1,2,4-triazol-3-amine (apparent value) [Marino 2007]; 0.000135 mM for methyl 4-[(5-[[2-(2-methylphenyl)ethyl]sulfanyl]-4H-1,2,4-triazol-3-yl)amino]benzoate (apparent value) [Marino 2007]; 0.00035 mM for N-biphenyl-2-yl-5-[(2-fluorobenzyl)sulfanyl]-4H-1,2,4-triazol-3-amine (apparent value) [Marino 2007]; 0.00048 mM for N-biphenyl-2-yl-5-[(3-methylbut-2-en-1-yl)sulfanyl]-4H-1,2,4-triazol-3-amine (apparent value) [Marino 2007]; 0.00065 mM for N-biphenyl-2-yl-5-[(cyclohexylmethyl)sulfanyl]-4H-1,2,4-triazol-3-amine (apparent value) [Marino 2007]; 0.00074 mM for 5-(benzylsulfanyl)-N-biphenyl-2-yl-4H-1,2,4-triazol-3-amine (apparent value) [Marino 2007]; 0.001 mM for 3-anilino-5-methylthio-1,2,4-triazole (in 50 mM HEPES (pH 7.5), with 100 mM NaCl) [Marino 2007]; 0.001 mM for N-(3,4-dimethoxyphenyl)-5-[[2-(2-methoxyphenyl)ethyl]sulfanyl]-4H-1,2,4-triazol-3-amine (Ki above 0.001 mM, apparent value) [Marino 2007]; 0.0013 mM for 3-anilino-5-benzylthio-2-methyl-1,2,4-triazole (in 50 mM HEPES (pH 7.5), with 100 mM NaCl) [Marino 2007]; 0.0017 mM for N-biphenyl-2-yl-5-[[(5-methylisoxazol-3-yl)methyl]sulfanyl]-4H-1,2,4-triazol-3-amine (apparent value) [Marino 2007]; 0.002 mM for N-biphenyl-2-yl-5-[(2-methoxybenzyl)sulfanyl]-4H-1,2,4-triazol-3-amine (Ki above 0.002 mM, apparent value) [Marino 2007]; 0.002 mM for N-biphenyl-2-yl-5-[(2-methylbenzyl)sulfanyl]-4H-1,2,4-triazol-3-amine (Ki above 0.002 mM, apparent value) [Marino 2007]; 0.002 mM for N-biphenyl-2-yl-5-[(3,4-difluorobenzyl)sulfanyl]-4H-1,2,4-triazol-3-amine (Ki above 0.002 mM, apparent value) [Marino 2007]; 0.002 mM for N-biphenyl-2-yl-5-[(pyridin-4-ylmethyl)sulfanyl]-4H-1,2,4-triazol-3-amine (Ki above 0.002 mM, apparent value) [Marino 2007]; 0.01 mM for N-(4-chlorophenyl)-5-[[2-(2-methoxyphenyl)ethyl]sulfanyl]-4H-1,2,4-triazol-3-amine (apparent value) [Marino 2007]; 0.01 mM for 3-anilino-5-benzylthio-1-methyl-1,2,4-triazole (IC50 above 0.01 mM, in 50 mM HEPES-Na+ (pH 7.5), with 100 mM NaCl) [Marino 2007]; 0.01 mM for 5-[[2-(2-methoxyphenyl)ethyl]sulfanyl]-N-(4-methylphenyl)-4H-1,2,4-triazol-3-amine (Ki above 0.01 mM, apparent value) [Marino 2007]; 0.000000245 mM for [(1R)-1-carbamoyl-2-methyl-propyl]-carbamic acid-(3R,4S,5S,6R)-5-methoxy-4-[(2R,3R)-2-methyl-3-(3-methylbut-2-enyl)oxiranyl]-1-oxaspiro(2,5)oct-6-yl ester (recombinant MetAP-2, in 50 mM Hepes, 100 mM MnCl2, 100 mM NaCl, 0.005% (w/v) bovine serum albumin, 0.006% (w/v) 3-[(3-cholamidopropyl)dimethylammonio]propanesulphonic acid, at pH 7.5) [Priest 2009]
Ki in Homo sapiens: 0.5 mM for [amino(cyclohexyl)methyl]phosphonic acid (IC50 value above 0.5 mM, pH not specified in the publication, temperature not specified in the publication) [Arya 2015]
IC50 in Homo sapiens: 0.0000177 mM for 5-demethylovalicin (IC50: 17.7 nM, inhibition of recombinant enzyme) [Son 2002]; 0.000031 mM for A-310840 (IC50: 0.000031 mM for enzyme with Zn2+, 0.000043 mM for enzyme with Ni2+, 0.000069 mM for enzyme with Co2+, 0.000026 for enzyme with Fe2+, 0.0578 mM for enzyme with Mn2+) [Wang 2003]; 0.000121 mM for A-311263 (IC50: 0.000121 mM for enzyme with Zn2+, 0.000107 mM for enzyme with Ni2+, 0.000149 mM for enzyme with Co2+, 0.00011 mM for enzyme with Fe2+, 0.000055 mM for enzyme with Mn2+) [Wang 2003]; 0.0019 mM for bengamide A (MetAP1) [Hu 2007a]; 0.0027 mM for bengamide O (MetAP1) [Hu 2007a]; 0.0054 mM for bengamide M (MetAP1) [Hu 2007a]; 0.0105 mM for bengamide A (MetAP2) [Hu 2007a]; 0.0179 mM for bengamide B (MetAP2) [Hu 2007a]; 0.0268 mM for bengamide G (MetAP1) [Hu 2007a]; 0.0293 mM for bengamide B (MetAP1) [Hu 2007a]; 0.0371 mM for bengamide L (MetAP1) [Hu 2007a]; 0.0402 mM for bengamide N (MetAP1) [Hu 2007a]; 0.05 mM for bengamide G (IC50 above 0.05 mM, MetAP2) [Hu 2007a]; 0.05 mM for bengamide L (IC50 above 0.05 mM, MetAP2) [Hu 2007a]; 0.05 mM for bengamide M (IC50 above 0.05 mM, MetAP2) [Hu 2007a]; 0.05 mM for bengamide N (IC50 above 0.05 mM, MetAP2) [Hu 2007a]; 0.05 mM for bengamide O (IC50 above 0.05 mM, MetAP2) [Hu 2007a]; 0.0004 mM for 5-chloro-4-methyl-2-pyridin-2-yl-6-pyrrolidin-1-ylpyrimidine (MetAP1) [Hu 2006a]; 0.0006 mM for 5-chloro-6-methyl-N-(2-phenylethyl)-2-pyridin-2-ylpyrimidin-4-amine (MetAP1) [Hu 2006a]; 0.0008 mM for 5-chloro-4-methyl-2-pyridin-2-yl-6-pyrrolidin-1-ylpyrimidine (MetAP2) [Hu 2006a]; 0.0011 mM for 1-(5-chloro-6-methyl-2-pyridin-2-ylpyrimidin-4-yl)-4-(2,4-dichlorobenzyl)-1,4-diazepane (MetAP1) [Hu 2006a]; 0.0033 mM for 5-chloro-N,6-dimethyl-N-(2-phenylethyl)-2-pyridin-2-ylpyrimidin-4-amine (MetAP1) [Hu 2006a]; 0.0033 mM for 5-chloro-N,6-dimethyl-N-(2-phenylethyl)-2-pyridin-2-ylpyrimidin-4-amine (MetAP2) [Hu 2006a]; 0.0076 mM for 5-chloro-6-methyl-N-(2-phenylethyl)-2-pyridin-2-ylpyrimidin-4-amine (MetAP2) [Hu 2006a]; 0.0081 mM for 1-(5-chloro-6-methyl-2-pyridin-2-ylpyrimidin-4-yl)-4-(2,4-dichlorobenzyl)-1,4-diazepane (MetAP2) [Hu 2006a]; 0.000009 mM for 3-[(phenylsulfonyl)amino]-5,6,7,8-tetrahydronaphthalene-2-carboxylic acid [Kawai 2006]; 0.00001 mM for 2-[[(4-fluorophenyl)sulfonyl]amino]-5,6,7,8-tetrahydronaphthalene-1-carboxylic acid [Kawai 2006]; 0.000015 mM for 3-[[(4-fluorophenyl)sulfonyl]amino]naphthalene-2-carboxylic acid [Kawai 2006]; 0.000019 mM for 3-[(phenylsulfonyl)amino]naphthalene-2-carboxylic acid [Kawai 2006]
IC50 in Homo sapiens: 0.00002 mM for 2-[[(4-fluorophenyl)sulfonyl]amino]-8-methyl-5,6-dihydronaphthalene-1-carboxylic acid [Kawai 2006]; 0.000027 mM for (8S)-2-[[(4-fluorophenyl)sulfonyl]amino]-8-methyl-5,6,7,8-tetrahydronaphthalene-1-carboxylic acid [Kawai 2006]; 0.00009 mM for 5-ethyl-2-[(phenylsulfonyl)amino]benzoic acid [Kawai 2006]; 0.00035 mM for 3,5-dimethyl-2-[(phenylsulfonyl)amino]benzoic acid [Kawai 2006]; 0.001 mM for 5-methyl-2-[(phenylsulfonyl)amino]benzoic acid [Kawai 2006]; 0.0011 mM for 2-[(phenylsulfonyl)amino]-5-propylbenzoic acid [Kawai 2006]; 0.0039 mM for 2-[(2,1,3-benzothiadiazol-4-ylsulfonyl)amino]-5-bromobenzoic acid [Kawai 2006]; 0.0091 mM for 5-bromo-2-[[(4-chlorophenyl)sulfonyl]amino]benzoic acid [Kawai 2006]; 0.01 mM for 5-butyl-2-[(phenylsulfonyl)amino]benzoic acid [Kawai 2006]; 0.011 mM for 2-[[(4-chlorophenyl)sulfonyl]amino]-5-methylbenzoic acid [Kawai 2006]; 0.000001 mM for TNP-470 [Lu 2006]; 0.00323 mM for fumarranol [Lu 2006]; 0.008 mM for fumagalone [Lu 2006]; 0.0132 mM for 5-methoxy-6-[2-methyl-3-(3-methylbut-2-en-1-yl)oxiran-2-yl]-4-oxobicyclo[3.1.0]hexane-1-carbaldehyde [Lu 2006]; 0.0338 mM for 6-[(1E)-1,5-dimethylhexa-1,4-dien-1-yl]-5-(hydroxymethyl)-1-methoxybicyclo[3.1.0]hexan-2-one [Lu 2006]; 0.0575 mM for 6-(1,5-dimethylhex-4-en-1-yl)-5-(hydroxymethyl)-1-methoxybicyclo[3.1.0]hexan-2-one [Lu 2006]; 0.000003 mM for TNP-470 [Tucker 2008]; 0.00002 mM for A-800141 [Tucker 2008]; 0.00015 mM for A-357300 [Tucker 2008]; 0.0015 mM for tert-butyl [2-(4,5-dihydro-1,3-thiazol-2-ylcarbamoyl)pyridin-3-yl]carbamate (MetAP1) [Hu 2006b]; 0.0029 mM for N-(4,5-dihydro-1,3-thiazol-2-yl)-3-[(2,2-dimethylpropanoyl)amino]pyridine-2-carboxamide (MetAP1) [Hu 2006b]; 0.0035 mM for N-(4,5-dihydro-1,3-thiazol-2-yl)-3-[(3-phenylpropanoyl)amino]pyridine-2-carboxamide (MetAP1) [Hu 2006b]; 0.0064 mM for N-(4,5-dihydro-1,3-thiazol-2-yl)-3-[[(1E)-2-methylpropylidene]amino]pyridine-2-carboxamide (MetAP1) [Hu 2006b]; 0.000000018 mM for (S)-methyl 2-(((3R,4S,5S,6R)-5-methoxy-4-((2R,3R)-2-methyl-3-(3-methylbut-2-enyl)oxiran-2-yl)-1-oxaspiro[2.5]octan-6-yloxy)-carbonylamino)-3-methylbutanoate (in HUVEC) [Arico-Muendel 2009]; 0.000000036 mM for (R)-methyl 2-(((3R,4S,5S,6R)-5-methoxy-4-((2R,3R)-2-methyl-3-(3-methylbut-2-enyl)oxiran-2-yl)-1-oxaspiro[2.5]octan-6-yloxy)carbonylamino)-2-phenylacetate (in HUVEC) [Arico-Muendel 2009]; 0.000000038 mM for (R)-methyl 2-(((3R,4S,5S,6R)-5-methoxy-4-((2R,3R)-2-methyl-3-(3-methylbut-2-enyl)oxiran-2-yl)-1-oxaspiro[2.5]octan-6-yloxy)carbonylamino)-4-methylpentanoate (in HUVEC) [Arico-Muendel 2009]
IC50 in Homo sapiens: 0.00000004 mM for (R)-methyl 2-(((3R,4S,5S,6R)-5-methoxy-4-((2R,3R)-2-methyl-3-(3-methylbut-2-enyl)oxiran-2-yl)-1-oxaspiro[2.5]octan-6-yloxy)carbonylamino)-3-methylbutanoate (in HUVEC) [Arico-Muendel 2009]; 0.00000006 mM for (3R,4S,5S,6R)-5-methoxy-4-((2R,3R)-2-methyl-3-(3-methylbut-2-enyl)oxiran-2-yl)-1-oxaspiro[2.5]octan-6-yl isopropylcarbamate (in HUVEC) [Arico-Muendel 2009]; 0.000000095 mM for (3R,4S,5S,6R)-5-methoxy-4-((2R,3R)-2-methyl-3-(3-methylbut-2-enyl)oxiran-2-yl)-1-oxaspiro[2.5]octan-6-yl (R)-1-amino-3-methyl-1-oxobutan-2-ylcarbamate (in HUVEC) [Arico-Muendel 2009]; 0.0000001 mM for (3R,4S,5S,6R)-5-methoxy-4-((2R,3R)-2-methyl-3-(3-methylbut-2-enyl)oxiran-2-yl)-1-oxaspiro[2.5]octan-6-yl 2-(pyrrolidin-1-yl)ethylcarbamate (in HUVEC) [Arico-Muendel 2009]; 0.0000002 mM for (3R,4S,5S,6R)-5-methoxy-4-((2R,3R)-2-methyl-3-(3-methylbut-2-enyl)oxiran-2-yl)-1-oxaspiro[2.5]octan-6-yl 2-(1-methylpyrrolidin-2-yl)ethylcarbamate (above, in HUVEC) [Arico-Muendel 2009]; 0.00000025 mM for (3R,5S,6R)-5-methoxy-4-[(3R)-2-methyl-3-(3-methylbut-2-en-1-yl)oxiran-2-yl]-1-oxaspiro[2.5]oct-6-yl (chloroacetyl)carbamate (in HUVEC) [Arico-Muendel 2009]; 0.0000006 mM for (3R,4S,5S,6R)-5-methoxy-4-((2R,3R)-2-methyl-3-(3-methylbut-2-enyl)oxiran-2-yl)-1-oxaspiro[2.5]octan-6-yl (2R)-3-methyl-1-(2-(1-methylpyrrolidin-2-yl)ethylamino)-1-oxobutan-2-ylcarbamate (above, in HUVEC) [Arico-Muendel 2009]; 0.0000006 mM for (3R,4S,5S,6R)-5-methoxy-4-((2R,3R)-2-methyl-3-(3-methylbut-2-enyl)oxiran-2-yl)-1-oxaspiro[2.5]octan-6-yl (R)-3-methyl-1-oxo-1-(2-(pyrrolidin-1-yl)ethylamino)butan-2-ylcarbamate (in HUVEC) [Arico-Muendel 2009]; 0.0000007 mM for (3R,4S,5S,6R)-5-methoxy-4-((2R,3R)-2-methyl-3-(3-methylbut-2-enyl)oxiran-2-yl)-1-oxaspiro[2.5]octan-6-yl 1-carbamoylcyclopentylcarbamate (in HUVEC) [Arico-Muendel 2009]; 0.0000007 mM for (3R,4S,5S,6R)-5-methoxy-4-((2R,3R)-2-methyl-3-(3-methylbut-2-enyl)oxiran-2-yl)-1-oxaspiro[2.5]octan-6-yl morpholinocarbamate (in HUVEC) [Arico-Muendel 2009]; 0.0000007 mM for 4-((((3R,4S,5S,6R)-5-methoxy-4-((2R,3R)-2-methyl-3-(3-methylbut-2-enyl)oxiran-2-yl)-1-oxaspiro[2.5]octan-6-yloxy)carbonylamino)methyl)benzoic acid (in HUVEC) [Arico-Muendel 2009]; 0.0000011 mM for (3R,4S,5S,6R)-5-methoxy-4-((2R,3R)-2-methyl-3-(3-methylbut-2-enyl)oxiran-2-yl)-1-oxaspiro[2.5]octan-6-yl tert-butylcarbamate (in HUVEC) [Arico-Muendel 2009]; 0.0000013 mM for 1-(((3R,4S,5S,6R)-5-methoxy-4-((2R,3R)-2-methyl-3-(3-methylbut-2-enyl)oxiran-2-yl)-1-oxaspiro[2.5]octan-6-yloxy)carbonyl)-piperidine-4-carboxylic acid (in HUVEC) [Arico-Muendel 2009]
IC50 in Homo sapiens: 0.0000017 mM for (3R,4S,5S,6R)-5-methoxy-4-((2R,3R)-2-methyl-3-(3-methylbut-2-enyl)oxiran-2-yl)-1-oxaspiro[2.5]octan-6-yl 1-amino-2-methyl-1-oxopropan-2-ylcarbamate (in HUVEC) [Arico-Muendel 2009]; 0.0000017 mM for (3R,4S,5S,6R)-5-methoxy-4-((2R,3R)-2-methyl-3-(3-methylbut-2-enyl)oxiran-2-yl)-1-oxaspiro[2.5]octan-6-yl (R)-3-methyl-1-(morpholinoamino)-1-oxobutan-2-ylcarbamate (in HUVEC) [Arico-Muendel 2009]; 0.000015 mM for 3-((R)-2-(((3R,4S,5S,6R)-5-methoxy-4-((2R,3R)-2-methyl-3-(3-methylbut-2-enyl)oxiran-2-yl)-1-oxaspiro[2.5]octan-6-yloxy)-carbonylamino)-3-methylbutanamido)benzoic acid (in HUVEC) [Arico-Muendel 2009]; 0.0001 mM for 3-(((3R,4S,5S,6R)-5-methoxy-4-((2R,3R)-2-methyl-3-(3-methylbut-2-enyl)oxiran-2-yl)-1-oxaspiro[2.5]octan-6-yloxy)carbonylamino)-N,N,N-trimethylpropan-1-aminium iodide (in HUVEC) [Arico-Muendel 2009]; 0.0001 mM for 2-(2-(((3R,4S,5S,6R)-5-methoxy-4-((2R,3R)-2-methyl-3-(3-methylbut-2-enyl)oxiran-2-yl)-1-oxaspiro[2.5]octan-6-yloxy)-carbonylamino)ethyl)-1,1-dimethylpyrrolidinium iodide (in HUVEC) [Arico-Muendel 2009]; 0.0056 mM for 8-hydroxy quinoline (pH not specified in the publication, temperature not specified in the publication) [Altmeyer 2010]; 0.0077 mM for 5-methyl-2-(pyridin-2-yl)-1H-benzimidazole (pH not specified in the publication, temperature not specified in the publication) [Altmeyer 2010]; 0.008 mM for 2-(pyridin-2-yl)-1H-imidazo[4,5-c]pyridine (pH not specified in the publication, temperature not specified in the publication) [Altmeyer 2010]; 0.0081 mM for N-(1,3-thiazol-2-yl)pyridine-2-carboxamide (pH not specified in the publication, temperature not specified in the publication) [Altmeyer 2010]; 0.0093 mM for 2-(pyridin-2-yl)-1H-benzimidazol-5-amine (pH not specified in the publication, temperature not specified in the publication) [Altmeyer 2010]; 0.0101 mM for 2-(1,3-thiazol-4-yl)-1H-benzimidazol-5-amine (pH not specified in the publication, temperature not specified in the publication) [Altmeyer 2010]; 0.0103 mM for 2-(pyridin-2-yl)-1H-imidazo[4,5-c]pyridine (pH not specified in the publication, temperature not specified in the publication) [Altmeyer 2010]; 0.0133 mM for 2-(pyridin-2-yl)-1H-benzimidazole (pH not specified in the publication, temperature not specified in the publication) [Altmeyer 2010]; 0.0149 mM for 5-fluoro-2-(pyridin-2-yl)-1H-benzimidazole (pH not specified in the publication, temperature not specified in the publication) [Altmeyer 2010]; 0.0181 mM for 5-chloro-2-(pyridin-2-yl)-1H-benzimidazole (pH not specified in the publication, temperature not specified in the publication) [Altmeyer 2010]
IC50 in Homo sapiens: 0.019 mM for 2-(1,3-thiazol-4-yl)-1H-imidazo[4,5-c]pyridine (pH not specified in the publication, temperature not specified in the publication) [Altmeyer 2010]; 0.0215 mM for 8-hydroxy quinoline (pH not specified in the publication, temperature not specified in the publication) [Altmeyer 2010]; 0.0243 mM for 1-methyl-2-(1,3-thiazol-4-yl)-1H-benzimidazole (pH not specified in the publication, temperature not specified in the publication) [Altmeyer 2010]; 0.0258 mM for N-(1,3-thiazol-2-yl)pyridine-2-carboxamide (pH not specified in the publication, temperature not specified in the publication) [Altmeyer 2010]; 0.0267 mM for 2-(pyridin-2-yl)-1H-imidazo[4,5-b]pyridine (pH not specified in the publication, temperature not specified in the publication) [Altmeyer 2010]; 0.0276 mM for 2-(pyridin-2-yl)-1H-imidazo[4,5-b]pyridine (pH not specified in the publication, temperature not specified in the publication) [Altmeyer 2010]; 0.028 mM for 5-chloro-2-(1,3-thiazol-4-yl)-1H-benzimidazole (pH not specified in the publication, temperature not specified in the publication) [Altmeyer 2010]; 0.0284 mM for 5,6-dimethyl-2-(pyridin-2-yl)-1H-benzimidazole (pH not specified in the publication, temperature not specified in the publication) [Altmeyer 2010]; 0.0284 mM for 2-(pyridin-2-yl)-1H-benzimidazole (pH not specified in the publication, temperature not specified in the publication) [Altmeyer 2010]; 0.0288 mM for 5-nitro-2-(pyridin-2-yl)-1H-benzimidazole (pH not specified in the publication, temperature not specified in the publication) [Altmeyer 2010]; 0.0324 mM for 1-methyl-2-(1,3-thiazol-4-yl)-1H-benzimidazole (pH not specified in the publication, temperature not specified in the publication) [Altmeyer 2010]; 0.0326 mM for 5,6-dimethyl-2-(pyridin-2-yl)-1H-benzimidazole (pH not specified in the publication, temperature not specified in the publication) [Altmeyer 2010]; 0.0326 mM for 5-methyl-2-(pyridin-2-yl)-1H-benzimidazole (pH not specified in the publication, temperature not specified in the publication) [Altmeyer 2010]; 0.0329 mM for 2-(pyridin-2-yl)-1H-benzimidazole-5-carbonitrile (pH not specified in the publication, temperature not specified in the publication) [Altmeyer 2010]; 0.0329 mM for 2-(pyrazin-2-yl)-1H-benzimidazole (pH not specified in the publication, temperature not specified in the publication) [Altmeyer 2010]; 0.0339 mM for 8-(pyridin-2-yl)-7H-purine (pH not specified in the publication, temperature not specified in the publication) [Altmeyer 2010]

Enzyme: EC 3.4.11.18: methionyl aminopeptidase.

References:
[Yang 2001] Yang, G.; Kirkpatrick, R.B.; Ho, T.; Zhang, G.F.; Liang, P.H.; Johanson, K.O.; Casper, D.J.; Doyle, M.L.; Marino, J.P., Jr.; Thompson, S.K.; Chen, W.; Tew, D.G.; Meek, T.D. Steady-State Kinetic Characterization of Substrates and Metal-Ion Specificities of the Full-Length and N-Terminally Truncated Recombinant Human Methionine Aminopeptidases (Type 2) (2001), Biochemistry, 40, 10645-10654.
[Son 2002] Son, K.H.; Kwon, J.Y.; Jeong, H.W.; Kim, H.K.; Kim, C.J.; Chang, Y.H.; Choi, J.D.; Kwon, B.M. 5-demethylovalicin, as a methionine aminopeptidase-2 inhibitor produced by Chrysosporium (2002), Bioorg. Med. Chem., 10, 185-188.
[Wang 2003] Wang, J.; Sheppard, G.S.; Lou, P.; Kawai, M.; Park, C.; Egan, D.A.; Schneider, A.; Bouska, J.; Lesniewski, R.; Henkin, J. Physiologically relevant metal cofactor for methionine aminopeptidase-2 is manganese (2003), Biochemistry, 42, 5035-5042.
[Hu 2007a] Hu, X.; Dang, Y.; Tenney, K.; Crews, P.; Tsai, C.W.; Sixt, K.M.; Cole, P.A.; Liu, J.O. Regulation of c-Src nonreceptor tyrosine kinase activity by bengamide A through inhibition of methionine aminopeptidases (2007), Chem. Biol., 14, 764-774.
[Hu 2006a] Hu, X.; Addlagatta, A.; Matthews, B.W.; Liu, J.O. Identification of pyridinylpyrimidines as inhibitors of human methionine aminopeptidases (2006), Angew. Chem., 45, 3772-3775.
[Kawai 2006] Kawai, M.; BaMaung, N.Y.; Fidanze, S.D.; Erickson, S.A.; Tedrow, J.S.; Sanders, W.J.; Vasudevan, A.; Park, C.; Hutchins, C.; Comess, K.M.; Kalvin, D.; Wang, J.; Zhang, Q.; Lou, P.; Tucker-Garcia, L.; Bouska, J.; Bell, R.L.; Lesniewski, R.; Henkin, J.; Sheppard, G.S. Development of sulfonamide compounds as potent methionine aminopeptidase type II inhibitors with antiproliferative properties (2006), Bioorg. Med. Chem. Lett., 16, 3574-3577.
[Haldar 2008] Haldar, M.K.; Scott, M.D.; Sule, N.; Srivastava, D.K.; Mallik, S. Synthesis of barbiturate-based methionine aminopeptidase-1 inhibitors (2008), Bioorg. Med. Chem. Lett., 18, 2373-2376.
[Lu 2006] Lu, J.; Chong, C.R.; Hu, X.; Liu, J.O. Fumarranol, a rearranged fumagillin analogue that inhibits angiogenesis in vivo (2006), J. Med. Chem., 49, 5645-5648.
[Marino 2007] Marino, J.P.; Fisher, P.W.; Hofmann, G.A.; Kirkpatrick, R.B.; Janson, C.A.; Johnson, R.K.; Ma, C.; Mattern, M.; Meek, T.D.; Ryan, M.D.; Schulz, C.; Smith, W.W.; Tew, D.G.; Tomazek, T.A.; Veber, D.F.; Xiong, W.C.; Yamamoto, Y.; Yamashita, K.; Yang, G.; Thompson, S.K. Highly potent inhibitors of methionine aminopeptidase-2 based on a 1,2,4-triazole pharmacophore (2007), J. Med. Chem., 50, 3777-3785.
[Tucker 2008] Tucker, L.A.; Zhang, Q.; Sheppard, G.S.; Lou, P.; Jiang, F.; McKeegan, E.; Lesniewski, R.; Davidsen, S.K.; Bell, R.L.; Wang, J. Ectopic expression of methionine aminopeptidase-2 causes cell transformation and stimulates proliferation (2008), Oncogene, 2008, 1-10.
[Hu 2006b] Hu, X.; Addlagatta, A.; Lu, J.; Matthews, B.W.; Liu, J.O. Elucidation of the function of type 1 human methionine aminopeptidase during cell cycle progression (2006), Proc. Natl. Acad. Sci. USA, 103, 18148-18153.
[Priest 2009] Priest, R.C.; Spaull, J.; Buckton, J.; Grimley, R.L.; Sims, M.; Binks, M.; Malhotra, R. Immunomodulatory activity of a methionine aminopeptidase-2 inhibitor on B cell differentiation (2009), Clin. Exp. Immunol., 155, 514-522.
[Arico-Muendel 2009] Arico-Muendel, C.C.; Benjamin, D.R.; Caiazzo, T.M.; Centrella, P.A.; Contonio, B.D.; Cook, C.M.; Doyle, E.G.; Hannig, G.; Labenski, M.T.; Searle, L.L.; Lind, K.; Morgan, B.A.; Olson, G.; Paradise, C.L.; Self, C.; Skinner, S.R.; Sluboski, B.; Svendsen, J.L.; Thompson, C.D.; Westlin, W.; White, K.F. Carbamate analogues of fumagillin as potent, targeted inhibitors of methionine aminopeptidase-2 (2009), J. Med. Chem., 52, 8047-8056.
[Alvarado 2009] Alvarado, J.J.; Nemkal, A.; Sauder, J.M.; Russell, M.; Akiyoshi, D.E.; Shi, W.; Almo, S.C.; Weiss, L.M. Structure of a microsporidian methionine aminopeptidase type 2 complexed with fumagillin and TNP-470 (2009), Mol. Biochem. Parasitol., 168, 158-167.
[Selvakumar 2009] Selvakumar, P.; Lakshmikuttyamma, A.; Das, U.; Pati, H.N.; Dimmock, J.R.; Sharma, R.K. NC2213: a novel methionine aminopeptidase 2 inhibitor in human colon cancer HT29 cells (2009), Mol. Cancer, 8, 65.
[Xiao 2010] Xiao, Q.; Zhang, F.; Nacev, B.A.; Liu, J.O.; Pei, D. Protein N-terminal processing: substrate specificity of Escherichia coli and human methionine aminopeptidases (2010), Biochemistry, 49, 5588-5599.
[Altmeyer 2010] Altmeyer, M.A.; Marschner, A.; Schiffmann, R.; Klein, C.D. Subtype-selectivity of metal-dependent methionine aminopeptidase inhibitors (2010), Bioorg. Med. Chem. Lett., 20, 4038-4044.
[Hou 2011] Hou, Y.P.; Sun, J.; Pang, Z.H.; Lv, P.C.; Li, D.D.; Yan, L.; Zhang, H.J.; Zheng, E.X.; Zhao, J.; Zhu, H.L. Synthesis and antitumor activity of 1,2,4-triazoles having 1,4-benzodioxan fragment as a novel class of potent methionine aminopeptidase type II inhibitors (2011), Bioorg. Med. Chem., 19, 5948-5954.
[Zhang 2013] Zhang, F.; Bhat, S.; Gabelli, S.B.; Chen, X.; Miller, M.S.; Nacev, B.A.; Cheng, Y.L.; Meyers, D.J.; Tenney, K.; Shim, J.S.; Crews, P.; Amzel, L.M.; Ma, D.; Liu, J.O. Pyridinylquinazolines selectively inhibit human methionine aminopeptidase-1 in cells (2013), J. Med. Chem., 56, 3996-4016.
[Arya 2015] Arya, T.; Reddi, R.; Kishor, C.; Ganji, R.J.; Bhukya, S.; Gumpena, R.; McGowan, S.; Drag, M.; Addlagatta, A. Identification of the molecular basis of inhibitor selectivity between the human and streptococcal type I methionine aminopeptidases (2015), J. Med. Chem., 58, 2350-2357 .